Reaction: CO2 (MNXM13) + 3-oxo-cis-dodec-5-enoyl-[acyl-carrier protein] (MNXM6837) + acyl carrier protein = Cis-dec-3-enoyl-[acyl-carrier protein] (n-C10:1) (MNXM7186) + carboxyacetyl-[acyl-carrier protein] (MNXM731937)
Not balanced or not checked.
Compounds:
- CO2 (MNXM13; chebi:16526), CO2, charge 0, SMILES O=C=O
- 3-oxo-cis-dodec-5-enoyl-[acyl-carrier protein] (MNXM6837; biggM:3ocddec5eACP), C23H39N2O9PS*, charge -1, SMILES [*]OP(=O)([O-])OCC(C)(C)C(O)C(=O)NCCC(=O)NCCSC(=O)CC(=O)CC=CCCCCCC
- acyl carrier protein (named as in the source reaction)
- Cis-dec-3-enoyl-[acyl-carrier protein] (n-C10:1) (MNXM7186; biggM:cdec3eACP), C21H37N2O8PS*, charge -1, SMILES [*]OP(=O)([O-])OCC(C)(C)C(O)C(=O)NCCC(=O)NCCSC(=O)CC=CCCCCCC
- carboxyacetyl-[acyl-carrier protein] (MNXM731937; chebi:17330), C3H3O3S*, charge 0, SMILES [*]SC(=O)CC(=O)O

The same reaction in each source database:
- BiGG: 3-oxo-cis-dodec-5-enoyl-[acyl-carrier protein] + Acyl carrier protein + CO2 CO2 = Cis-dec-3-enoyl-[acyl-carrier protein] (n-C10:1) + H+ + Malonyl-[acyl-carrier protein]

Names: 3-oxoacyl-[acyl-carrier-protein] synthase (n-C12:1); beta-ketoacyl-[acyl-carrier-protein] synthase I
EC numbers: 2.3.1.41 (beta-ketoacyl-[acyl-carrier-protein] synthase I)
Source identifiers: BiGG 3OAS121
MetaNetX MNXR94956
